MNXR120342: reaction in the MetaNetX namespace

Reaction: 20-hydroxy-prefusarin (MNXM147752) + NADP(+) (MNXM5) + H2O (WATER) = prefusarin (MNXM148466) + H(+) (MNXM1) + O2 (MNXM735438) + NADPH (MNXM738702)
Mass and charge balanced.
Compounds:
- 20-hydroxy-prefusarin (MNXM147752; metacycM:CPD-18057), C22H29NO4, charge 0, SMILES C/C=C(\C=C(C)\C=C(C)\C=C\C=C(/C)C(=O)C1=CC(CCO)NC1=O)CO
- NADP(+) (MNXM5; chebi:58349), C21H25N7O17P3, charge -3, SMILES NC(=O)C1=CC=C[N+]([C@@H]2O[C@H](COP(=O)([O-])OP(=O)([O-])OC[C@H]3O[C@@H](N4C=NC5=C4N=CN=C5N)[C@H](OP(=O)([O-])[O-])[C@@H]3O)[C@@H](O)[C@H]2O)=C1
- H2O (WATER; mnx:WATER), H2O, charge 0, SMILES [H]O[H]
- prefusarin (MNXM148466; metacycM:CPD-18058), C22H29NO3, charge 0, SMILES C/C=C(C)\C=C(C)\C=C(C)\C=C\C=C(/C)C(=O)C1=CC(CCO)NC1=O
- H(+) (MNXM1; mnx:PROTON), H, charge 1, SMILES [H+]
- O2 (MNXM735438; chebi:15379), O2, charge 0, SMILES O=O
- NADPH (MNXM738702; chebi:57783), C21H26N7O17P3, charge -4, SMILES NC(=O)C1=CN([C@@H]2O[C@H](COP(=O)([O-])OP(=O)([O-])OC[C@H]3O[C@@H](N4C=NC5=C4N=CN=C5N)[C@H](OP(=O)([O-])[O-])[C@@H]3O)[C@@H](O)[C@H]2O)C=CC1
EC numbers: 1.14.13

The same reaction in each source database:
- MetaCyc RXN-16740: prefusarin + NADPH + H+ + dioxygen => 20-hydroxy-prefusarin + NADP+ + H2O
- ModelSEED rxn44370: NADPH + O2 + H+ + prefusarin = H2O + NADP + 20-hydroxy-prefusarin
